Ortholog: general secretion pathway protein M
KEGG ortholog K02462
Symbol: gspM

Pathways:
  Bacterial secretion system (map03070)
  Biofilm formation - Vibrio cholerae (map05111)

Functional classification:
  KEGG Orthology (KO) > Brite Hierarchies > Protein families: signaling and cellular processes > Secretion system
  Secretion system > Type II secretion system > General secretion pathway protein

Genes in model organisms:
  Escherichia coli K-12 MG1655: yghD, gspM
  Pseudomonas aeruginosa PAO1: PA0684, xcpZ

Cross-references:
  COG: COG3149
  TC: 3.A.15

References:
  Reeves PJ et al. Molecular cloning and characterization of 13 out genes from Erwinia carotovora subspecies carotovora: genes encoding members of a general secretion pathway (GSP) widespread in gram-negative bacteria. Mol Microbiol 8:443-56 (1993) PMID:8326859
